EC 1.1.1.108: carnitine 3-dehydrogenase

Reaction catalysed:
- carnitine + NAD(+) = 3-dehydrocarnitine + NADH + H(+)
Class: Oxidoreductases (EC 1.-.-.-) > Acting on the CH-OH group of donors (EC 1.1.-.-) > With NAD(+) or NADP(+) as acceptor (EC 1.1.1.-)
Rhea reactions: carnitine + NAD(+) = 3-dehydrocarnitine + NADH + H(+) (RHEA:19265)
Pathways recorded on its proteins:
- Amine and polyamine metabolism; carnitine metabolism (17)

Swiss-Prot proteins (17 in 17 organisms):
- Agrobacterium fabrum (strain C58 / ATCC 33970) (Agrobacterium tumefaciens (strain C58)): Atu5344 (Q7D3B2)
- Bacillus cereus (strain ZK / E33L): hbd (Q4V182)
- Burkholderia mallei (strain ATCC 23344): BMAA0492 (Q62DG4)
- Burkholderia pseudomallei (strain K96243): BPSS0568 (Q63MT0)
- Mesorhizobium japonicum (strain LMG 29417 / CECT 9101 / MAFF 303099) (Mesorhizobium loti (strain MAFF 303099)): mlr5041 (Q98CR3)
- Nocardiopsis dassonvillei (strain ATCC 23218 / DSM 43111 / CIP 107115 / JCM 7437 / KCTC 9190 / NBRC 14626 / NCTC 10488 / NRRL B-5397 / IMRU 509) (Actinomadura dassonvillei): Ndas_1341 (D7B2S5)
- Oceanobacillus iheyensis (strain DSM 14371 / CIP 107618 / JCM 11309 / KCTC 3954 / HTE831): OB0997 (Q8CUW0)
- Pseudomonas aeruginosa (strain ATCC 15692 / DSM 22644 / CIP 104116 / JCM 14847 / LMG 12228 / 1C / PRS 101 / PAO1): cdhA (Q9HTH8)
- Pseudomonas putida (strain ATCC 47054 / DSM 6125 / CFBP 8728 / NCIMB 11950 / KT2440): lcdH (Q88R32)
- Pseudomonas sp: Xt-cdh (D7URM0)
- Pseudomonas syringae pv. syringae (strain B728a): Psyr_2918 (Q4ZSC0)
- Rhizobium meliloti (strain 1021) (Ensifer meliloti) (Sinorhizobium meliloti): bcoE-bcoF (Q92NF5)
- Rhizobium sp: Rs-cdh (D7UNT2)
- Ruegeria pomeroyi (strain ATCC 700808 / DSM 15171 / DSS-3) (Silicibacter pomeroyi): SPO1436 (Q5LTH8)
- Staphylococcus epidermidis (strain ATCC 12228 / FDA PCI 1200): SE_0220 (Q8CQB9)
- Streptomyces coelicolor (strain ATCC BAA-471 / A3(2) / M145): SCO6297 (Q93RX5)
- Streptomyces griseus subsp. griseus (strain JCM 4626 / CBS 651.72 / NBRC 13350 / KCC S-0626 / ISP 5235): SGR_6649 (B1VLT7)
